Organism: Homo sapiens

Regulation collected from pathway and interaction resources:
ATM (Serine-protein kinase ATM) activates [this gene product] [ACSN, BEL-Large-Corpus, Cui2007, HINT, HPRD, HPRD-phos, InnateDB, KEGG, KEGG-MEDICUS, Kinexus, NetworKIN, PhosphoPoint, PhosphoSite, REACH, RLIMS-P, SIGNOR, SPIKE, Sparser, Wang, dbPTM, iPTMnet, phosphoELM; PMID 10973490, 11850621, 11877377, 12607003, 12773400, 15024084, 15140942, 15279786, 15459660, 15964794, 16163361, 16531125, 17303408, 17660363, 18006705, 18087292, 18583988, 18584027, 18590585, 18678890, 18809224, 19772495, 19793801, 20723763, 21376743, 22743550, 23847781, 24050180, 7575488, 9407949, 9488723, 10713094, 10744722, 15064416, 15790808, 20010693, 11901158, 12024051, 12242661, 12493754, 16794575, 17570479, 17918214, 11025670, 11063934, 11668173, 11728459, 12447382, 12454775, 12718885, 12805407, 15125777, 15212693, 15629715, 15694385, 15700044, 16085488, 16481012, 16936775, 16940182, 16997395, 17118344, 17174984, 17428747, 17715138, 18321553, 18538787, 18603484, 18787700, 18794134, 18818012, 19059218, 19101576, 19230643, 19375317, 19440053, 19473886, 19481982, 19607708, 19881958, 20022510, 20068082, 20080130, 20160490, 20372057, 20396397, 20498628, 20599567, 20647331, 20859824, 21147465, 21222199, 21239475, 21307872, 21315088, 21329876, 21376736, 21421565, 21680038, 21765476, 21772273, 21851590, 22030216, 22319212, 22420423, 22808196, 23006513, 23118481, 23253087, 23347679, 23386996, 23638118, 23666059, 23705030, 23892398, 23941746, 24244353, 24349411, 24473398, 24492479, 24769180, 24798733, 24882580, 25173936, 25247188, 25249630, 25361978, 25404613, 25450480, 25613496, 25714019, 25746763, 25808488, 25954303, 26158765, 26295265, 26442630, 26485758, 26516160, 26610585, 26643553, 26683224, 26882840, 27271602, 27545311, 27558808, 27568553, 27602502, 28051860, 28259974, 28852018, 28937603, 28950914, 29022904, 29156743, 29198440, 29304495, 29434792, 29555944, 29741650, 29954236, 30322180, 30516086, 31624720, 32479542, 32541902, 32753843, 33180744, 33500399, 33606978, 33613118, 33650657, 34326464, 9889122, 15342622, 16311512]
PRKDC (DNA-dependent protein kinase catalytic subunit) activates [this gene product] [HINT, HPRD, Kinexus, NetworKIN, PhosphoSite, REACH, RLIMS-P, SIGNOR, Sparser, iPTMnet, phosphoELM; PMID 10713094, 15668230, 17171639, 10973490, 12805407, 17570479, 11025670, 11085506, 11390408, 11668173, 11901158, 12024051, 12386164, 12447371, 12447382, 12493754, 12607003, 12607004, 12855706, 15096610, 15213307, 15282313, 15361851, 15367709, 15618221, 15674326, 15829965, 15975956, 16024600, 16150728, 16794575, 16798742, 16936775, 16940182, 16982735, 17237275, 18644861, 18948271, 19151762, 20160490, 20305300, 20406977, 20498628, 20501833, 20660628, 20713355, 21099343, 21482692, 21731742, 22669845, 23684611, 24415760, 24421316, 25361978, 26505995, 26929199, 27818175, 28750002, 30001349, 31609975, 31959038, 33747205, 33851958, 33870196, 33879618, 33901880, 33961649, 34244606, 34903604, 20599567, 23380594, 24492479, 24844881, 25550082, 33607997]
ATR (Serine/threonine-protein kinase ATR) activates [this gene product] [ACSN, Cui2007, HINT, HPRD, KEGG-MEDICUS, Kinexus, PhosphoPoint, PhosphoSite, REACH, SIGNOR, Sparser, Wang, iPTMnet, phosphoELM; PMID 11877377, 15459660, 15798197, 17102137, 17116885, 17296725, 17384638, 17582221, 18677104, 19282663, 19622404, 19793801, 10973490, 17035231, 11715017, 12024051, 12493754, 9857181, 16481012, 18802408, 19658174, 19836377, 20599567, 20647331, 20859824, 21722802, 23137030, 26442630, 26683224, 27545311, 29741650, 33607997]
NBN (Nibrin) activates [this gene product] [ACSN, HPRD, REACH, SPIKE, Sparser, Wang; PMID 10973490, 11850621, 11877377, 12607003, 12773400, 15024084, 15140942, 15279786, 15459660, 15964794, 16163361, 16531125, 17303408, 17660363, 18006705, 18087292, 18583988, 18584027, 18590585, 18678890, 18809224, 19772495, 19793801, 20723763, 21376743, 22743550, 23847781, 24050180, 7575488, 9407949, 9488723, 11438675]
MDC1 (Mediator of DNA damage checkpoint protein 1) activates [this gene product] [ACSN, HPRD, SPIKE, Wang; PMID 11850621, 11877377, 12607003, 15279786, 15459660, 15964794, 16163361, 16531125, 17303408, 17660363, 18006705, 18087292, 18583988, 18584027, 18590585, 18678890, 18809224, 19772495, 19793801, 20723763, 21376743, 22743550, 23847781, 24050180, 7575488, 9407949, 9488723, 12551934, 12607004, 12919958]
H2AX (Histone H2AX) acts on [this gene product] [ACSN; PMID 11850621, 11877377, 12607003, 15279786, 15459660, 15964794, 16163361, 16531125, 17303408, 17660363, 18006705, 18087292, 18583988, 18584027, 18590585, 18678890, 18809224, 19772495, 19793801, 20723763, 21376743, 22743550, 23847781, 24050180, 7575488, 9407949, 9488723]
[this gene product] ([this gene product]) activates [this gene product] [BioGRID, DOMINO, HINT, HPRD, HPRD-phos, IntAct, Kinexus, Lit-BM-17, PhosphoSite, SIGNOR, dbPTM, iPTMnet, phosphoELM; PMID 19741151, 16794575, 11438675, 11901158, 12024051, 12049740, 12676583, 12909615, 18239682, 19782031, 25361978, 10973490, 11390408, 12242661, 12493754, 12805407, 12855706, 15213307, 18538787, 18644861, 17715138]
PLK1 (Serine/threonine-protein kinase PLK1) inhibits (majority of sources) or activates [this gene product] [HINT, HPRD, HPRD-phos, IntAct, Kinexus, PhosphoNetworks, PhosphoPoint, PhosphoSite, REACH, RLIMS-P, SIGNOR, SPIKE, Sparser, Wang, iPTMnet, phosphoELM; PMID 12493754, 18948271, 20126263, 10973490, 11901158, 12242661, 12024051, 18802408, 18804494, 19216791, 24844881, 33322746, 16189514]
PLK3 (Serine/threonine-protein kinase PLK3) activates [this gene product] [HINT, HPRD, HPRD-phos, PhosphoPoint, PhosphoSite, REACH, RLIMS-P, SIGNOR, SPIKE, Sparser, Wang, dbPTM, iPTMnet, phosphoELM; PMID 12242661, 12548019, 16481012, 10973490, 11901158, 12493754, 17918214, 18538787, 25404613, 16189514]
TP53 (Cellular tumor antigen p53) acts on [this gene product] [BioGRID, HINT, HPRD, IntAct, REACH, SPIKE; PMID 10710310, 12810724, 18833288, 10673501, 12897801, 15862297, 17157788, 10724175, 20157537, 24553354]
PPM1D (Protein phosphatase 1D) inhibits (majority of sources) or activates [this gene product] [DEPOD, HINT, Kinexus, REACH, SIGNOR, SPIKE, Wang; PMID 16311512, 28027003, 10973490, 12855706, 23666059, 16936775, 20599567]
ATM+NBN complex activates [this gene product] [SPIKE; PMID 10973490, 12773400, 15024084, 15140942, 18319725]
TTK (Dual specificity protein kinase TTK) activates [this gene product] [HPRD, Kinexus, PhosphoSite, REACH, RLIMS-P, SIGNOR, Wang, iPTMnet, phosphoELM; PMID 10973490, 15618221, 18804494, 19151762, 27885363]
E2F1 (Transcription factor E2F1) activates [this gene product] [ACSN, HPRD, SPIKE; PMID 12909625, 15706352, 12717439, 18319725]
MAP3K20 (Mitogen-activated protein kinase kinase kinase 20) acts on [this gene product] [HPRD, Kinexus, PhosphoSite, RLIMS-P, dbPTM, iPTMnet, phosphoELM; PMID 10973490, 15342622, 16311512, 16481012]
PPM1A (Protein phosphatase 1A) acts on [this gene product] [Kinexus; PMID 10973490, 12855706, 15213307]
PPP2CA (Serine/threonine-protein phosphatase 2A catalytic subunit alpha isoform) activates [this gene product] [BioGRID, DEPOD, HINT, SIGNOR; PMID 16596250, 15380617, 26083323]
CSNK2B (Casein kinase II subunit beta) inhibits [this gene product] [HINT, SPIKE; PMID 15940255, 32707033]
E2F4 (Transcription factor E2F4) activates [this gene product] [ACSN, SPIKE; PMID 12909625, 18319725]
E2F6 (Transcription factor E2F6) activates [this gene product] [ACSN, SPIKE; PMID 12909625, 18319725]
KPNA2 (Importin subunit alpha-1) activates [this gene product] [HPRD, IntAct, Lit-BM-17, SPIKE; PMID 12909615, 23178491]
MDM2 (E3 ubiquitin-protein ligase Mdm2) activates [this gene product] [HINT, HPRD, IntAct, SPIKE, Wang; PMID 15862297, 16943424]
PPP2CB (Serine/threonine-protein phosphatase 2A catalytic subunit beta isoform) activates [this gene product] [DEPOD, SIGNOR; PMID 15380617, 16596250]
CHEK1 (Serine/threonine-protein kinase Chk1) acts on [this gene product] [HPRD, PhosphoSite, REACH, phosphoELM; PMID 26516160]
NAA10+NAA15 complex inhibits [this gene product] [SIGNOR; PMID 21351257]
PPP2CA+PPP2R5A+PTPA complex inhibits [this gene product] [SPIKE; PMID 20599567]
TERF2 (Telomeric repeat-binding factor 2) inhibits [this gene product] [SPIKE, Wang; PMID 19375317]
Signalling regulators without a cited paper, each activates [this gene product]: AURKB, CDKL5, JAK2, PLK4, TREX1 [Wang]; CDK9, EIF2AK2, MARK3 [PhosphoNetworks, Wang]; ETV6, SLC33A1, TRIM29 [KEGG]
Signalling regulators without a cited paper, each acts on [this gene product]: [this gene product] [iPTMnet]
TP53 (Cellular tumor antigen p53) represses transcription of [this gene product] [ExTRI, RegNetwork, TRED, TRRUST, DoRothEA confidence A; PMID 10531348, 15044452, 15326376, 19395378, 19435816]
AR (Androgen receptor) regulates transcription of [this gene product] [HTRIdb; PMID 20610535]
E2F1 (Transcription factor E2F1) induces transcription of [this gene product] [TRRUST, DoRothEA confidence D; PMID 15024084]
E2F6 (Transcription factor E2F6) induces transcription of [this gene product] [HTRI, HTRIdb, DoRothEA confidence D; PMID 12909625]
ESR1 (Estrogen receptor) regulates transcription of [this gene product] [HTRIdb; PMID 18414489]
MYC (Myc proto-oncogene protein) induces transcription of [this gene product] [TRRUST, DoRothEA confidence D; PMID 23269272]
hsa-miR-182-5p targets the mRNA of [this gene product] [miRTarBase; PMID 23249749]
10016910 inhibits [this gene product] [SIGNOR; PMID 20068082]
Small molecules without a cited paper, each acts on [this gene product]: 123631, 132971, 135565082, 15951529, 23725625, 24958200, 42611257, 5330286, 5865, 9931954 [CancerDrugsDB]
Phosphorylation at Ser19 by ATM [HPRD, KEA, PhosphoSite, RLIMS-P, SIGNOR, phosphoELM; PMID 10973490, 17570479, 22808196]; [this gene product] [HPRD, KEA, PhosphoSite, phosphoELM; PMID 10973490]; ATR [HPRD, KEA, PhosphoSite, phosphoELM; PMID 10973490]; PPM1A [KEA; PMID 10973490]
Phosphorylation at Thr26 by ATM [BEL-Large-Corpus, HPRD, KEA, PhosphoSite, SIGNOR, phosphoELM; PMID 10973490, 12024051, 12493754, 17570479, 15212693]; PLK1 [HPRD, KEA, PhosphoSite, REACH, SIGNOR, phosphoELM; PMID 10973490, 12024051, 12493754, 19216791]; ATR [HPRD, KEA, PhosphoSite, phosphoELM; PMID 10973490, 12024051, 12493754]
Phosphorylation at Ser28 by ATM [HPRD, KEA, PhosphoSite, SIGNOR, phosphoELM; PMID 10973490, 12024051, 17570479]; ATR [HPRD, KEA, PhosphoSite, phosphoELM; PMID 10973490, 12024051]
Phosphorylation at Ser33 by ATM [HPRD, KEA, PhosphoSite, SIGNOR, Sparser, phosphoELM; PMID 10973490, 17570479, 20160490]; ATR [HPRD, KEA, PhosphoSite, phosphoELM; PMID 10973490]; [this gene product] [HPRD, PhosphoSite, phosphoELM]
Phosphorylation at Ser35 by ATM [HPRD, KEA, PhosphoSite, SIGNOR, phosphoELM; PMID 10973490, 17570479]; [this gene product] [HPRD, KEA, PhosphoSite, phosphoELM; PMID 10973490]; ATR [HPRD, KEA, PhosphoSite, phosphoELM; PMID 10973490]
Phosphorylation at Ser50 by ATM [HPRD, KEA, PhosphoSite, SIGNOR, phosphoELM; PMID 10973490, 17918214]; ATR [HPRD, KEA, PhosphoSite, phosphoELM; PMID 10973490]
Phosphorylation at Ser62 by PLK3 [PhosphoSite, REACH, RLIMS-P, SIGNOR, Sparser, dbPTM; PMID 16481012, 18538787, 25404613]
Dephosphorylation at Thr68 by PPP2CB [DEPOD, SIGNOR; PMID 15380617, 16596250]; PPP2CA [DEPOD, SIGNOR; PMID 15380617, 16596250]; PPM1D [DEPOD, SIGNOR; PMID 16311512]
Phosphorylation at Thr68 by ATM [BEL-Large-Corpus, HPRD, KEA, PhosphoSite, REACH, RLIMS-P, SIGNOR, Sparser, dbPTM, phosphoELM; PMID 10973490, 11901158, 12242661, 12493754, 16794575, 17570479, 10744722, 11025670, 11063934, 11668173, 11728459, 12447382, 12454775, 12718885, 12805407, 15125777, 15140942, 15212693, 15629715, 15694385, 15700044, 16085488, 16481012, 16936775, 16940182, 16997395, 17118344, 17174984, 17428747, 17715138, 18321553, 18538787, 18603484, 18787700, 18794134, 18818012, 19059218, 19101576, 19230643, 19375317, 19440053, 19473886, 19481982, 19607708, 19881958, 20022510, 20068082, 20080130, 20372057, 20396397, 20498628, 20599567, 20647331, 20859824, 21147465, 21222199, 21239475, 21307872, 21315088, 21329876, 21376736, 21421565, 21680038, 21765476, 21772273, 21851590, 22030216, 22319212, 22420423, 22743550, 23006513, 23118481, 23253087, 23347679, 23386996, 23638118, 23666059, 23705030, 23892398, 23941746, 24244353, 24349411, 24473398, 24492479, 24769180, 24798733, 24882580, 25173936, 25247188, 25249630, 25361978, 25404613, 25613496, 25714019, 25746763, 25808488, 25954303, 26158765, 26295265, 26442630, 26485758, 26516160, 26610585, 26643553, 26683224, 26882840, 27271602, 27545311, 27558808, 27568553, 27602502, 28051860, 28259974, 28852018, 28937603, 28950914, 29022904, 29156743, 29198440, 29304495, 29434792, 29555944, 29741650, 29954236, 30322180, 30516086, 31624720, 32479542, 32541902, 32753843, 33180744, 33500399, 33606978, 33613118, 33650657, 34326464, 15342622, 16311512]; ATR [HPRD, KEA, PhosphoSite, REACH, SIGNOR, Sparser, phosphoELM; PMID 10973490, 16481012, 18802408, 19658174, 19836377, 20599567, 20647331, 20859824, 21722802, 23137030, 26442630, 26683224, 27545311, 29741650, 33607997]; PRKDC [HPRD, KEA, PhosphoSite, REACH, RLIMS-P, SIGNOR, Sparser, phosphoELM; PMID 10973490, 17570479, 15668230, 20599567, 23380594, 24492479, 24844881, 25550082, 28750002, 33607997]; PLK1 [HPRD, KEA, PhosphoSite, REACH, RLIMS-P, SIGNOR, Sparser, phosphoELM; PMID 10973490, 11901158, 12242661, 12493754, 18802408, 18804494, 19216791, 24844881]; [this gene product] [HPRD, KEA, PhosphoSite, REACH, RLIMS-P, SIGNOR, phosphoELM; PMID 10973490, 11901158, 12242661, 12493754, 15700044, 16481012, 26516160]; TTK [HPRD, KEA, PhosphoSite, REACH, RLIMS-P, SIGNOR, phosphoELM; PMID 10973490, 15618221, 18804494, 19151762, 27885363]; PLK3 [HPRD, KEA, PhosphoSite, REACH, phosphoELM; PMID 10973490, 11901158, 12242661, 12493754, 16481012]; MAP3K20 [HPRD, KEA, PhosphoSite, RLIMS-P, dbPTM, phosphoELM; PMID 10973490, 15342622, 16311512, 16481012]; PPM1D [KEA, REACH, SIGNOR; PMID 10973490, 16311512, 23666059]; PPP2CB [SIGNOR; PMID 16596250]; PPP2CA [SIGNOR; PMID 16596250]; CHEK1 [HPRD, PhosphoSite, REACH, phosphoELM; PMID 26516160]
Phosphorylation at Ser73 by PLK3 [PhosphoSite, REACH, RLIMS-P, SIGNOR, Sparser, dbPTM; PMID 16481012, 18538787, 25404613]
Phosphorylation at Ser120 by [this gene product] [KEA, PhosphoSite; PMID 18538787]
Phosphorylation at Ser140 by [this gene product] [PhosphoSite, Sparser; PMID 19187753]
Phosphorylation at Ser163 by [this gene product] [PhosphoSite]
Phosphorylation at Ser164 by PLK1 [PhosphoNetworks, PhosphoSite, REACH, Sparser; PMID 33322746]
Phosphorylation at Ser183 by [this gene product] [PhosphoSite]
Phosphorylation at Thr205 by PLK1 [PhosphoNetworks, PhosphoSite, REACH, Sparser; PMID 33322746]
Phosphorylation at Ser207 by PLK1 [PhosphoSite]
Phosphorylation at Ser210 by PLK1 [PhosphoNetworks, PhosphoSite, REACH, Sparser; PMID 33322746]
Phosphorylation at Thr225 by [this gene product] [KEA, PhosphoSite; PMID 18538787]
Phosphorylation at Thr248 by PLK1 [PhosphoSite]
Phosphorylation at Ser253 by PLK1 [PhosphoSite]
Phosphorylation at Ser260 by [this gene product] [PhosphoSite]
Phosphorylation at Thr268 by [this gene product] [PhosphoSite]
Phosphorylation at Ser303 by [this gene product] [PhosphoSite]
Phosphorylation at Thr354 by [this gene product] [HPRD, KEA; PMID 11390408]
Phosphorylation at Thr358 by [this gene product] [HPRD, KEA; PMID 11390408]
Phosphorylation at Ser379 by [this gene product] [KEA, PhosphoSite, RLIMS-P, Reactome, SIGNOR; PMID 18644861, 25404613]
Phosphorylation at Thr383 by [this gene product] [HPRD, KEA, PhosphoSite, RLIMS-P, Reactome, SIGNOR, phosphoELM; PMID 11390408, 12805407, 11901158, 12454775, 24798733]; PRKDC [KEA, PhosphoSite; PMID 12805407]
Phosphorylation at Thr387 by [this gene product] [HPRD, KEA, PhosphoSite, RLIMS-P, Reactome, SIGNOR, phosphoELM; PMID 11390408, 12805407, 11901158, 15361830, 16941491, 20713355, 26158765]; PRKDC [KEA, PhosphoSite; PMID 12805407]
Phosphorylation at Ser422 by [this gene product] [PhosphoSite]
Phosphorylation at Thr426 by [this gene product] [HPRD, KEA, PhosphoSite, phosphoELM; PMID 11390408]; PRKDC [HPRD, PhosphoSite, phosphoELM]; CHEK1 [HPRD, PhosphoSite, phosphoELM]
Phosphorylation at Thr430 by [this gene product] [HPRD, KEA, PhosphoSite, phosphoELM; PMID 11390408]; PRKDC [HPRD, PhosphoSite, phosphoELM]; CHEK1 [HPRD, PhosphoSite, phosphoELM]
Phosphorylation at Thr432 by [this gene product] [KEA, PhosphoSite, RLIMS-P; PMID 15213307, 25404613]; PPM1A [KEA; PMID 15213307]
Phosphorylation at Ser435 by [this gene product] [KEA, PhosphoSite; PMID 18538787]
Phosphorylation at Thr475 by [this gene product] [PhosphoSite]
Phosphorylation at Ser478 by [this gene product] [PhosphoSite]
Phosphorylation at Ser487 by [this gene product] [HPRD, KEA; PMID 11390408, 12805407]
Phosphorylation at Ser516 by [this gene product] [HPRD, KEA, PhosphoSite, RLIMS-P, SIGNOR, phosphoELM; PMID 11390408, 12805407, 12855706, 21239475, 22004065, 23855452, 27121056, 27935866]; PPM1D [KEA; PMID 12855706]; PPM1A [KEA; PMID 12855706]
Phosphorylation at Ser559 by [this gene product] [HPRD, KEA, PhosphoSite, phosphoELM; PMID 11390408, 12805407]; CHEK1 [HPRD, PhosphoSite, phosphoELM]
Binding partners, no direction known: ATMIN [SPIKE; PMID 18728389]; PER1 [SPIKE; PMID 16678109]; PPP2R5A [ELM, HINT, HPRD, IntAct, Lit-BM-17; PMID 27453045, 15380617, 37219487]; PPP2R5B [HPRD, Lit-BM-17; PMID 15380617]; PPP2R5D [HPRD, Lit-BM-17; PMID 15380617]; PPP2R5E [HPRD, Lit-BM-17; PMID 15380617]

Intercellular roles and location: intracellular, receptor, transmembrane
SIGNOR pathways: Cell cycle: G1/S phase transition; Cell cycle: G2/M phase transition

Target: CHEK2
Identifier: O96017
Protein name: Serine/threonine-protein kinase Chk2